Reaction: Enzyme-Glutathionylspermidine complex <-> Glutathionylspermidine (SABIO-RK)

Trypanosoma brucei: trypanothione synthase (EC 6.3.1.9), tryS (Q8IEX1). Source: Dissecting the catalytic mechanism of Trypanosoma brucei trypanothione synthetase by kinetic analysis and computational modeling (PMID 23814051).
  Enzyme-Glutathionylspermidine complex => Glutathionylspermidine
  Glutathionylspermidine => Enzyme-Glutathionylspermidine complex